A human disease entry

[Genes]
* SLC5A2 (solute carrier family 5 member 2)

Name of this disease: Familial renal glucosuria
KEGG disease H01126
Category: Inherited metabolic disorder

Familial renal glucosuria (FRG) is a rare autosomal recessive disorder of the kidney characterized by decreased renal tubular resorption of glucose from the urine in the absence of hyperglycemia and any other signs of tubular dysfunction. The vast majority of affected individuals are asymptomatic, but there is a rare propensity to develop hypoglycemia and hypovolemia. FRG is associated with mutations in the SGLT2 gene.

[Classification]
* Human diseases in ICD-11 classification > 05 Endocrine, nutritional or metabolic diseases > Metabolic disorders > Disorders of metabolite absorption or transport > 5C61  Disorders of carbohydrate absorption or transport

[Cross-references]
* ICD-11: 5C61.5
* MeSH: D006030
* OMIM: 233100

[References]
* Patel AK and Fonseca V. Turning glucosuria into a therapy: Efficacy and safety with SGLT2 inhibitors. Curr Diab Rep 10:101-7 (2010) doi:10.1007/s11892-010-0095-5
* Santer R and Calado J. Familial renal glucosuria and SGLT2: from a mendelian trait to a therapeutic target. Clin J Am Soc Nephrol 5:133-41 (2010) doi:10.2215/CJN.04010609
